Bdh1 (MGI:MGI:1919161)
GO-CAM causal activity model. Organism: Mus musculus.

Other statements:
- Bdh1 (located in mitochondrial inner membrane) [high throughput direct assay: PMID 12865426]
- Bdh1 (located in mitochondrion (part of brain)) [high throughput direct assay: PMID 14651853]
- Bdh1 (located in mitochondrion (part of heart)) [high throughput direct assay: PMID 14651853]
- Bdh1 (located in mitochondrion (part of liver)) [high throughput direct assay: PMID 14651853]
- Bdh1 (located in mitochondrion (part of metanephros)) [high throughput direct assay: PMID 14651853]
- Bdh1 (located in mitochondrion) [high throughput direct assay: PMID 18614015]